MIBiG BGC0001297: WS9326A, WS9326C, WS9326D

Organism: Streptomyces calvus (NCBI taxon 67282)
Biosynthetic class: NRPS, Type I (thioesterases cal19; release by macrolactonization)
Locus: KT362217.1
Annotation: completeness unknown, quality questionable.

Compounds
- WS9326A: C54H68N8O13, 1036.4906 Da; class Depsipeptide; moieties alkenyl-cinnamoyl, 2,3-didehydro-tyrosine; SMILES CCC/C=C\C1=CC=CC=C1/C=C/C(=O)N[C@H]2[C@H](OC(=O)[C@@H](NC(=O)[C@@H](NC(=O)[C@@H](NC(=O)[C@H](NC(=O)[C@@H](NC(=O)/C(=C\C3=CC=C(C=C3)O)/N(C2=O)C)CC(C)C)CC4=CC=CC=C4)[C@H](C)O)CC(=O)N)CO)C; bioactivity: other at 3.6 nanomolar; structure evidence: NMR [PMID 1381344]; database ids chembl:CHEMBL3740058, chemspider:5293357, pubchem:6918144, chebi:210268, npatlas:NPA018526
- WS9326C: C53H66N8O13, 1022.4749 Da; class Depsipeptide, Lipopeptide, Macrocyclic; moieties alkenyl-cinnamoyl, 2,3-didehydro-tyrosine; SMILES CCC/C=C\C1=CC=CC=C1/C=C/C(N[C@H]2COC([C@H](CO)NC([C@H](CC(N)=O)NC([C@H]([C@@H](O)C)NC([C@@H](CC3=CC=CC=C3)NC([C@H](CC(C)C)NC(/C(N(C)C2=O)=C\C4=CC=C(O)C=C4)=O)=O)=O)=O)=O)=O)=O; bioactivity: antiparasidal at 100.0 micromolar; structure evidence: NMR [PMID 22967068]
- WS9326D: C47H59N5O10, 853.4262 Da; class Lipopeptide; moieties alkenyl-cinnamoyl, 2,3-didehydro-tyrosine; SMILES CCC/C=C\C1=CC=CC=C1/C=C/C(N[C@H](C(N(C)/C(C(N[C@@H](CC(C)C)C(N[C@H](CC2=CC=CC=C2)C(N[C@@H]([C@@H](O)C)C(O)=O)=O)=O)=O)=C/C3=CC=C(O)C=C3)=O)[C@H](C)O)=O; bioactivity: antiparasidal at 50.0 micromolar; structure evidence: NMR [PMID 22967068]

Genes, in cluster order
- cal40 (ALG65296.1): Cal40. predicted role: transport
- cal39 (ALG65297.1): Cal39. predicted role: transport
- cal38 (ALG65298.1): Cal38
- cal37 (ALG65299.1): Cal37. predicted role: biosynthetic, additional; domain order PKS_KR
- cal36 (ALG65300.1): Cal36. predicted role: biosynthetic, additional
- cal35 (ALG65301.1): Cal35
- cal34 (ALG65302.1): Cal34. predicted role: biosynthetic, additional; domain order PP-binding
- cal33 (ALG65303.1): Cal33. predicted role: biosynthetic; domains t2fas
- cal32 (ALG65304.1): Cal32. predicted role: biosynthetic; domains t2fas
- cal31 (ALG65305.1): Cal31. predicted role: biosynthetic; domain order PKS_KS(Iterative-KS)
- cal30 (ALG65306.1): Cal30. predicted role: biosynthetic; domain order PKS_KS(Iterative-KS)
- cal29 (ALG65307.1): Cal29. predicted role: biosynthetic, additional; domain order PP-binding
- cal28 (ALG65308.1): Cal28. predicted role: biosynthetic, additional; domains DAO
- cal27 (ALG65309.1): Cal27
- cal26 (ALG65310.1): Cal26
- cal25 (ALG65311.1): Cal25. predicted role: biosynthetic, additional; domains Abhydrolase_6
- cal24 (ALG65312.1): Cal24. predicted role: biosynthetic, additional; domains Pyr_redox_2
- cal23 (ALG65313.1): Cal23. predicted role: biosynthetic; domain order AMP-binding - PCP
- cal22 (ALG65314.1): Cal22. predicted role: biosynthetic; domain order AMP-binding - PCP
- cal21 (ALG65315.1): Cal21. predicted role: biosynthetic, additional; domain order PKS_KR
- cal20 (ALG65316.1): Cal20. predicted role: biosynthetic, additional; domain order Thioesterase
- cal19 (ALG65317.1): Cal19. predicted role: biosynthetic; domain order NRPS-COM_Nterm - Condensation_DCL - PCP - Condensation_LCL - AMP-binding - PCP - Thioesterase
- cal18 (ALG65318.1): Cal18. predicted role: biosynthetic; domain order NRPS-COM_Nterm - Cglyc - AMP-binding - PCP - Condensation_LCL - AMP-binding - PCP - Epimerization - TIGR01720
- cal17 (ALG65319.1): Cal17. predicted role: biosynthetic; domain order Condensation_Starter - AMP-binding - PCP - Condensation_LCL - AMP-binding - nMT - PCP
- cal16 (ALG65320.1): Cal16. predicted role: biosynthetic, additional; domains p450
- cal15 (ALG65321.1): Cal15. predicted role: other
- cal14 (ALG65322.1): Cal14
- cal13 (ALG65323.1): Cal13. predicted role: biosynthetic, additional
- cal12 (ALG65324.1): Cal12
- cal11 (ALG65325.1): Cal11
- cal10 (ALG65326.1): Cal10
- cal9 (ALG65327.1): Cal9. predicted role: biosynthetic, additional; domain order PP-binding
- cal8 (ALG65328.1): Cal8. predicted role: biosynthetic, additional; domain order PKS_KS(Iterative-KS)
- cal7 (ALG65329.1): Cal7. predicted role: biosynthetic, additional; domains ketoacyl-synt
- cal6 (ALG65330.1): Cal6
- cal5 (ALG65331.1): Cal5. predicted role: biosynthetic, additional; domain order Thioesterase
- cal4 (ALG65332.1): Cal4. predicted role: biosynthetic, additional
- cal3 (ALG65333.1): Cal3. predicted role: regulatory
- cal2 (ALG65334.1): Cal2. predicted role: regulatory
- cal1 (ALG65335.1): Cal1. predicted role: regulatory

References: PMID 26412281, PMID 1381344, PMID 22967068